MNXR207236: reaction in the MetaNetX namespace

Reaction: hydrogencarbonate [side 1] + 2,4-dinitrophenyl-S-glutathione [side 1] + taurochenodeoxycholate [side 2] = hydrogencarbonate [side 2] + 2,4-dinitrophenyl-S-glutathione [side 2] + taurochenodeoxycholate [side 1]
Mass and charge balanced. Transport between compartments.
Compounds:
- hydrogencarbonate (MNXM1094693; chebi:17544), CHO3, charge -1, SMILES [H]OC(=O)[O-]
- 2,4-dinitrophenyl-S-glutathione (MNXM1101886; chebi:133977), C16H18N5O10S, charge -1, SMILES [NH3+][C@@H](CCC(=O)N[C@@H](CSC1=C([N+](=O)[O-])C=C([N+](=O)[O-])C=C1)C(=O)NCC(=O)[O-])C(=O)[O-]
- taurochenodeoxycholate (MNXM731821; chebi:9407), C26H44NO6S, charge -1, SMILES C[C@H](CCC(=O)NCCS(=O)(=O)[O-])[C@H]1CC[C@H]2[C@@H]3[C@H](O)C[C@@H]4C[C@H](O)CC[C@]4(C)[C@H]3CC[C@]12C

The same reaction in each source database:
- VMH r2164: Bicarbonate [cytosol] + taurochenodeoxycholate [extracellular] + 1-(S-Glutathionyl)-2,4-Dinitrobenzene [cytosol] => Bicarbonate [extracellular] + taurochenodeoxycholate [cytosol] + 1-(S-Glutathionyl)-2,4-Dinitrobenzene [extracellular]
